fipronil
Drosophila simulans, Comparative Toxicogenomics Database, MeSH C082360

Interactions in context:
- fipronil inhibits the reaction [1-(4-ethynylphenyl)-4-propyl-2,6,7-trioxabicyclo(2.2.2)octane binds to RDL protein] (PMID 7885191)
